Endothelial cell NRP2-mediated signalling pathways
Emerging Roles for Neuropilin-2 in Cardiovascular Disease. Jennifer L. Harman, et al. Int J Mol Sci. 2020 Jul;21(14):5154. PMC7404143, Figure 3

Endothelial cell NRP2-mediated signalling pathways. (a) NRP2 may positively regulate EndoMT by directly binding to TGFβ1 and complexing with TGFBR1 []. (b) NRP2 interacts with VEGFR2 and VEGFR3 to promote migration and survival induced by VEGF-A and VEGF-C []. NRP2 has also been found to interact with VEGF-D []. The sprouting response of lymphatic ECs to VEGF-C is mediated by NRP2 complexing with VEGFR-3 []. (c) VEGF/NRP2 signalling facilitates α6β1 integrin engagement with ECM components. Signalling through this integrin activates a FAK/ERK driven signalling resulting in EC migration, sprouting and lymphangiogenesis [] (d) NRP2 complexes with Plexins to drive SEMA3 driven R-Ras signalling leading to loss of EC-ECM/VSMC adhesion which leads to increased vascular permeability [,]. NRP2/Sema3F/Plexin A1 inhibits PI-3K and mTORC signalling attenuating EC proliferation and survival []. The NRP2/SEMA3/Plexin complexes are implicated in downregulating angiogenesis and lymphangiogenesis, while promoting vascular permeability [,,,,,,]. (e) NRP2 binding to ANGPTL4 drives the activation of the RhoA/ROCK signalling pathway to facilitate breakdown of EC-EC junctions and thus increase permeability [].

Candidate Homo sapiens genes, from OCR of the figure and alias matching: VEGFA, ANGPTL4, TGFBR1, NRP2, SMAD2, SMAD3, RRAS, RHOA
